Candidate Homo sapiens genes, from OCR of the figure and alias matching: EGFR, STAT3, MTOR
Candidate Mus musculus genes, from OCR of the figure and alias matching: Egfr, ras, Stat3, Apk, Mtor

Caption: Angiogenic factors and receptors involved in GBM angiogenesis. VEGFR, PDGF, EGFR, and FGFR involved in the key molecular signaling events (RAS/RAF/MEK/MAPK signaling pathway and PI3K/AKT/mTOR signaling pathway) which plays an important role in glioma cells proliferation, migration, and survival
Paper: Tumor Development and Angiogenesis in Adult Brain Tumor: Glioblastoma. Bhavesh K. Ahir, et al. Mol Neurobiol. 2020;57(5):2461-2478. PMC7170819, F2
Pathway figure: Angiogenic factors and receptors involved in GBM angiogenesis
